fzd3a (ZFIN:ZDB-GENE-990415-225)
Organism: Danio rerio
Type: Gene Ontology causal activity model

Annotated activities:
- fzd3a acts causally upstream of or within commissural neuron axon guidance [mutant phenotype: PMID 27955617]
- fzd3a acts causally upstream of or within anterior/posterior axon guidance [mutant phenotype: PMID 27955617]
- fzd3a acts causally upstream of or within facial nucleus development [mutant phenotype: PMID 17079269]